Progesterone
Sus scrofa, Comparative Toxicogenomics Database, MeSH D011374

Progesterone results in increased expression of mRNA:
- CTSB, CTSL (PMID 20107207)
- HOXA10 (PMID 21705055)
- LEP (PMID 23153703)
- PLAU (PMID 23103014)

Progesterone affects the expression of protein:
- CRABP1, RBP4 (PMID 11833939)

Progesterone results in decreased expression of mRNA alternative form:
- FGFR1, FGFR2 (PMID 15120423)

Progesterone affects the expression of mRNA:
- CST3 (PMID 20107207)

Progesterone results in increased secretion of protein:
- LEP (PMID 23153703)

Interactions in context:
- AGT protein results in increased secretion of Progesterone (PMID 22100847)
- EGFR protein affects the chemical synthesis of Progesterone (PMID 21520325)
- Progesterone inhibits the reaction [estrone benzoate results in decreased expression of FGF2 mRNA] (PMID 15120423)
- estrone benzoate inhibits the reaction [Progesterone results in decreased expression of FGFR1 mRNA alternative form] (PMID 15120423)
- [Progesterone co-treated with estradiol 3-benzoate] results in decreased expression of FGFR2 mRNA alternative form (PMID 15976484)
- 4,4'-bisphenol F inhibits the reaction [FSHB protein results in increased chemical synthesis of and results in increased secretion of Progesterone] (PMID 34019995)
- bisphenol AF inhibits the reaction [FSHB protein results in increased chemical synthesis of and results in increased secretion of Progesterone] (PMID 34019995)
- bisphenol A inhibits the reaction [FSHB protein results in increased chemical synthesis of and results in increased secretion of Progesterone] (PMID 29544186, 34019995)
- bisphenol A promotes the reaction [fisetin inhibits the reaction [FSHB protein results in increased chemical synthesis of and results in increased secretion of Progesterone]] (PMID 29544186)
- bisphenol S inhibits the reaction [FSHB protein results in increased chemical synthesis of and results in increased secretion of Progesterone] (PMID 34019995)
- deoxynivalenol inhibits the reaction [[FSHB protein co-treated with IGF1 protein] results in increased abundance of Progesterone] (PMID 17656051)
- fisetin inhibits the reaction [FSHB protein results in increased chemical synthesis of and results in increased secretion of Progesterone] (PMID 29544186)
- fisetin promotes the reaction [bisphenol A inhibits the reaction [FSHB protein results in increased chemical synthesis of and results in increased secretion of Progesterone]] (PMID 29544186)
- [FSHB protein co-treated with IGF1 protein] results in increased abundance of Progesterone (PMID 17656051)
- [FSHB protein co-treated with Lead co-treated with Mercury] results in decreased secretion of Progesterone (PMID 20390873)
- FSHB protein results in increased abundance of Progesterone (PMID 17656051, 23375200)
- FSHB protein results in increased chemical synthesis of and results in increased secretion of Progesterone (PMID 29544186, 34019995)
- FSHB protein results in increased chemical synthesis of Progesterone (PMID 20965553)
- Lapatinib inhibits the reaction [FSHB protein results in increased abundance of Progesterone] (PMID 23375200)
- Zearalenone promotes the reaction [FSHB protein results in increased abundance of Progesterone] (PMID 17656051)
- Aminoglutethimide promotes the reaction [GHRL protein results in decreased secretion of Progesterone] (PMID 22341706)
- GHRL protein results in decreased chemical synthesis of and results in decreased secretion of Progesterone (PMID 22341706)
- GHRL protein results in decreased secretion of Progesterone (PMID 19528263)
- GHRL protein results in increased secretion of Progesterone (PMID 17904772)
- STAT1 protein inhibits the reaction [GHRL protein results in decreased secretion of Progesterone] (PMID 19528263)
- Estradiol promotes the reaction [Progesterone results in increased expression of HOXA10 mRNA] (PMID 21705055)
- IGF1 protein results in increased abundance of Progesterone (PMID 17656051)
- Zearalenone promotes the reaction [IGF1 protein results in increased abundance of Progesterone] (PMID 17656051)
- [TP53 protein co-treated with LEP protein] results in increased secretion of Progesterone (PMID 22151798)
- daidzein inhibits the reaction [LHB protein results in increased abundance of Progesterone] (PMID 19617652)
- Lapatinib inhibits the reaction [LHB protein results in increased abundance of Progesterone] (PMID 23375200)
- LHB protein results in increased abundance of Progesterone (PMID 19617652, 23375200)
- Progesterone affects the reaction [OXT protein results in increased abundance of Calcium] (PMID 16997130)
- Progesterone inhibits the reaction [OXT protein results in increased abundance of Dinoprost] (PMID 21370738)
- Progesterone inhibits the reaction [OXT protein results in increased secretion of Dinoprost] (PMID 16997130)
- Progesterone inhibits the reaction [OXT protein results in increased secretion of Dinoprostone] (PMID 16997130)
- Progesterone inhibits the reaction [OXT protein results in increased transport of Calcium] (PMID 21370738)
- POMC protein results in increased secretion of Progesterone (PMID 22100847)
- TP53 protein results in decreased secretion of Progesterone (PMID 22151798)

Effects on cell and tissue processes:
- [Diethylhexyl Phthalate affects progesterone metabolic process] which affects the abundance of Progesterone, in Serum (PMID 34425191)
- [abiraterone results in increased progesterone secretion] which results in increased abundance of Progesterone, in Testis, Organoids, Extracellular Fluid (PMID 38897308)
